Organism: Homo sapiens

Receptors in cell-cell communication lists:
1. CD93 (Complement component C1q receptor): listed by Baccin 2019 (via LIANA), CellTalkDB, Cellinker (via LIANA), LIANA consensus, LRdb, NicheNet v2, OmniPath ligrecextra, Ramilowski 2015, iTALK; literature supported; PMID 11204562, 8710908, 16189514
2. GP1BA (Platelet glycoprotein Ib alpha chain): listed by Baccin 2019 (via LIANA), CellTalkDB, Cellinker (via LIANA), LRdb, NicheNet v2, OmniPath ligrecextra, Ramilowski 2015, connectomeDB2020, iTALK; secreted ligand; literature supported; PMID 10801853, 19286885, 16189514, 25241761
3. GP1BB (Platelet glycoprotein Ib beta chain): listed by Cellinker (via LIANA), LIANA consensus, NicheNet v2
4. GP5 (Platelet glycoprotein V): listed by Cellinker (via LIANA), LIANA consensus, NicheNet v2
5. GP9 (Platelet glycoprotein IX): listed by Cellinker (via LIANA), LIANA consensus, NicheNet v2
6. F11 (Coagulation factor XI): listed by NicheNet v2
7. KLKB1 (Plasma kallikrein): listed by NicheNet v2

Ligand: F12
Protein name: Coagulation factor XII